1-monoacylglycerol (16:0) (cpd30359) in ModelSEED biochemistry

Formed in:
- H2O + 1,2-Diacyl-sn-glycerol (1-hexadecanoyl,2-(11Z)-octadecenoyl, 16:0/18:1(11Z)) <=> H+ + octadecenoate + 1-monoacylglycerol (16:0) (rxn34869)
- H2O + 1,2-Diacyl-sn-glycerol (1-hexadecanoyl,2-(9Z)-octadecenoyl, 16:0/18:1(9Z)) <=> H+ + 1-monoacylglycerol (16:0) + octadecenoate (18:1(9Z)) (rxn34870)
Consumed in:
- H2O + 1-monoacylglycerol (16:0) <=> H+ + Glycerol + Palmitate (rxn34964)